Pathway figure: Mitochondrial epigenetic modifications and nuclear-mitochondrial communication: A new dimension towards understanding and attenuating the pathogenesis in women with PCOS
Paper: Mitochondrial epigenetic modifications and nuclear-mitochondrial communication: A new dimension towards understanding and attenuating the pathogenesis in women with PCOS. Pallavi Shukla, et al. Rev Endocr Metab Disord. ;24(2):317-326. PMC10150397, F1

Caption: Diagram representing the role of mitochondrial epigenetics and nuclear mitochondrial communication via tricarboxylic acid (TCA) metabolites and one-carbon (1-C) metabolic pathway and its possible contribution resulting in polycystic ovaries, mitochondrial dysfunction, and metabolic risk in women with PCOS.
